Pathway figure: Schematic model of Shh/Fgf10/Bmp4 signalling during lung branching morphogenesis
Paper: From fruitflies to mammals: mechanisms of signalling via the Sonic hedgehog pathway in lung development. Minke van Tuyl, et al. Respir Res. 2000;1(1):30-35. PMC59539, F2
Text mining of the figure suggests these Homo sapiens genes: SHH, FGFR2, BMP4, FGF10, SMO
Text mining of the figure suggests these Mus musculus genes: Shh, Fgfr2, Bmp4, Fgf10, Smo

Caption: Schematic model of Shh/Fgf10/Bmp4 signalling during lung branching morphogenesis. Shh is produced and secreted by epithelium in tips of growing buds, binds Ptc in the mesenchyme and releases Smo function, which then results in the activation of the Gli2 and Gli3 transcription factors (green). Bmp4 and Fgf10 seem not to be target genes of Gli2 and Gli3. Fgf10 is elaborated by the mesenchyme overlaying the tips of the epithelial buds, and binds and activates Fgfr2 in the epithelium, which then results in a chemotactic and mitogenic response (blue). Bmp4 is expressed in the epithelium of the growing buds but also weakly in the adjacent mesenchyme. It is secreted and acts on Bmpr present in both mesenchyme and epithelium (red).
